Genome-Wide Characterization of Pancreatic Adenocarcinoma Patients Using Next Generation Sequencing
Genome-Wide Characterization of Pancreatic Adenocarcinoma Patients Using Next Generation Sequencing. Winnie S. Liang, et al. PLoS One. 2012;7(10):e43192. PMC3468610, Figure 4

Whole genome and RNAseq data were integrated and analyzed using GeneGo's Metaminer Pancreatic Cancer Disease module to identify pathways that may be affected by mutations and/or significant expression changes (q-value<0.05, corrected). The top pathways (minimum mapping p-value across all WGS and RNAseq datasets <0.05) are summarized based off of GeneGo maps. Breakdown of affected pathways in each patient are shown in .

Text mining of the figure suggests these Homo sapiens genes: KRAS, RALA, RALBP1, RALGDS, PTEN, TIAM1, PIK3R1, CHUK, PIK3CD, TP53, JAK2, HGF, AKT3, PDPK1, RELA, FGFR2, FOS, GRB2, FRS2, MMP1, CDH1, BSG, NFKBIA, REL, PLAT, FN1, BID, BAX, TNFRSF10C, CASP3, TNFSF10, FADD, CDKN2B, TP73, SMAD4, PLAU, PLG, HGFAC, JUN, MAP2K2, MYC, PEMT, RXRA, PPARG
